Reaction: H(+) (MNXM1) + L-glutamate (MNXM741173) + cytidine 5'-diphosphoramidate (MNXM746504) = N(5)-(cytidine 5'-diphosphoramidyl)-L-glutamine (MNXM746505) + H2O (WATER)
Mass and charge balanced.

The same reaction in each source database:
- KEGG: N5-(Cytidine 5'-diphosphoramidyl)-L-glutamine + H2O <=> Cytidine 5'-diphosphoramidate + L-Glutamate
- MetaCyc: N5-(cytidine 5'-diphosphoramidyl)-L-glutamine + H2O => cytidine 5'-diphosphoramidate + L-glutamate + H+
- Rhea: N(5)-(cytidine 5'-diphosphoramidyl)-L-glutamine + H2O = cytidine 5'-diphosphoramidate + L-glutamate + H(+)

Names: N5-(cytidine 5'-diphosphoramidyl)-L-glutamine amidohydrolase; N(5)-(cytidine 5'-diphosphoramidyl)-L-glutamine hydrolase
EC numbers: 3.5.1.129 (N(5)-(cytidine 5'-diphosphoramidyl)-L-glutamine hydrolase)
Source identifiers: KEGG R12251, MetaCyc RXN-20030, Rhea 57312
MetaNetX MNXR170904
